# The Coronavirus Non-Structural Protein 3B (CV-NS3b) Family (TC 9.B.378)

Transporter Classification Database family. Class 9: Incompletely Characterized Transport Systems; subclass 9.B: Putative transport proteins.

The Coronavirus Non-Structural Protein 3B (CV-NS3b) Family

Proteins of this family have about 100 - 150 aas and have between 1 and 3 putative TMSs, some not very hydrophobic.